Mapk3 (mitogen activated protein kinase 3)
Rattus norvegicus, PhosphoSitePlus kinase-substrate dataset

Notation: residue and position, then seven residues on each side, with modifiable residues in lower case

Substrates (49):
- Arrb2 (arrestin, beta 2): T178 KVQFAPEtPGPQPSA (in vivo, human kinase)
- Atp1a1 (ATPase Na+/K+ transporting subunit alpha 1): S16 KyEPAAVsEHGDkks (in vivo and in vitro)
- Bcl2 (BCL2, apoptosis regulator): S70 RDTAARTsPLRPLVA (in vivo)
- Bcl2l11 (Bcl2-like 11): S65 GPLAPPAsPGPFATR (in vivo and in vitro, human kinase)
- Cacnb1 (calcium voltage-gated channel auxiliary subunit beta 1): S348 IVYIKITsPKVLQRL in Guanylate_kin (in vitro, human kinase); S161 CEVGFIPsPVKLDSL (in vitro, human kinase)
- Cald1 (caldesmon 1): S527 QSVDKVTsPTKV___ (in vivo)
- Cryab (crystallin, alpha B): S45 FSTATSLsPFYLRPP in Crystallin (in vivo, human kinase)
- Cspg4 (chondroitin sulfate proteoglycan 4): T2314 ELLQFCRtPNPALRN (in vivo, human kinase)
- Ddx47 (DEAD-box helicase 47): S9 AADEEPDsPtEALQT (in vitro)
- Dlg2 (discs large MAGUK scaffold protein 2): S323 KTSLPPIsPGRysPI in PDZ_assoc (in vivo, human kinase)
- Dusp6 (dual specificity phosphatase 6): S197 SATDSDGsPLSNSQP (in vivo)
- Eef2k (eukaryotic elongation factor-2 kinase): S358 GTEEKCGsPRIRTLs (in vitro, human kinase)
- Efnb3 (ephrin B3): S332 VQDGPPQsPPNIYYK (in vivo)
- Elk1 (ETS transcription factor ELK1): S382 IHFWSTLsPIAPRSP (in vivo)
- Fos (Fos proto-oncogene, AP-1 transcription factor subunit): S374 PSSDSLSsPTLLAL_ (in vitro, human kinase); T325 TELEPLCtPVVTCtP (in vivo, mouse kinase); T331 CtPVVTCtPSCTTYT (in vivo); S374 PSSDSLSsPTLLAL_ (in vivo)
- Gabra1 (gamma-aminobutyric acid type A receptor subunit alpha 1): T375 APTATSytPNLARGD (in vivo, human kinase)
- Gata4 (GATA binding protein 4): S105 AYTPPPVsPRFSFPG in GATA-N (in vivo, human kinase)
- Gja1 (gap junction protein, alpha 1): S282 TAPLsPMsPPGYkLV (in vivo and in vitro); S279 SSPTAPLsPMsPPGY (in vivo and in vitro); S255 HATTGPLsPskDCGs (in vitro)
- Gorasp1 (golgi reassembly stacking protein 1): S277 EQLPGPGsPGHGTAD (in vivo and in vitro, human kinase); S277 EQLPGPGsPGHGTAD (in vitro)
- Gphn (gephyrin): S281 AsLSttPsEsPRAQA (in vivo, human kinase); S281 AsLSttPsEsPRAQA (in vitro)
- Hmg20a (high mobility group 20A): S105 RDSNAPKsPLTGYVR in HMG_box (in vitro)
- Jun (Jun proto-oncogene, AP-1 transcription factor subunit): S246 PGETPPLsPIDMESQ (in vitro)
- Junb (JunB proto-oncogene, AP-1 transcription factor subunit): S256 RDAtPPVsPINMEDQ (in vitro)
- Jund (JunD proto-oncogene, AP-1 transcription factor subunit): S100 LGLLKLAsPELERLI in Jun (in vivo, human kinase); S100 LGLLKLAsPELERLI in Jun (in vivo)
- Kcnd2 (potassium voltage-gated channel subfamily D member 2): S616 EGDDRPEsPEYSGGN (in vitro, human kinase); T607 IPtPPVTtPEGDDRP (in vitro, human kinase); T602 TAIISIPtPPVTtPE (in vitro, human kinase)
- Klc1 (kinesin light chain 1): S460 YKACKVDsPTVTTTL (in vivo, human kinase)
- Lipe (lipase E, hormone sensitive type): S900 GNSEPSDsPEMSQsM (in vitro)
- Map2 (microtubule-associated protein 2): S136 ETVNLPPsPPPSPAS (in vitro); S136 ETVNLPPsPPPsPAS (in vitro); T1622 YSSRtPGtPGtPSyP (in vivo); T1625 RtPGtPGtPSyPRTP (in vivo)
- Map2k2 (mitogen activated protein kinase kinase 2): S295 DGEPHSVsPRPRPPG in Pkinase (in vitro)
- Mapk3 (mitogen activated protein kinase 3): T208 FLtEyVAtRWYRAPE in Pkinase (in vivo and in vitro)
- Mfn1 (mitofusin 1): T562 VPRSLAStPTAPSNP (in vivo and in vitro, human kinase)
- Nsmf (NMDA receptor synaptonuclear signaling and neuronal migration factor): S180 AKLVPGPsPRAFGLE (in vitro, human kinase); S180 AKLVPGPsPRAFGLE (in vivo)
- Numa1 (nuclear mitotic apparatus protein 1): S1723 SVPGEPAsPIsQRLP (in vitro)
- Pcyt1a (phosphate cytidylyltransferase 1A, choline): S315 GRMLQAIsPKQsPss (in vivo, mouse kinase)
- Pde4d (phosphodiesterase 4D): S585 YQSTIPQsPSPAPDD (in vivo, human kinase)
- Pxn (paxillin): S130 KQKsAEPsPtVMSss in Paxillin (in vivo and in vitro, human kinase)
- Rab3ip (RAB3A interacting protein): S250 VLSSsPTsPTQEPLA in Sec2p (in vivo, human kinase); S247 KTLVLSSsPTsPTQE in Sec2p (in vivo, human kinase); S19 VNLAsPTsPDLLGVC (in vivo, human kinase); S16 FHEVNLAsPTsPDLL (in vivo, human kinase)
- Rps6ka1 (ribosomal protein S6 kinase A1): T359 DTEFTSRtPRDsPGI in Pkinase_C (in vitro, human kinase); S363 TSRtPRDsPGIPPsA in Pkinase_C (in vitro, human kinase); T573 AENGLLMtPCYTANF in Pkinase (in vitro, human kinase)
- Scnn1b (sodium channel epithelial 1 subunit beta): T613 QTLPIPGtPPPNYDS (in vitro)
- Scnn1g (sodium channel epithelial 1 subunit gamma): T623 PGSTVPGtPPPRYNT (in vitro)
- Slc6a3 (solute carrier family 6 member 3): T53 TLINPPQtPVEAQER (in vitro, human kinase)
- Slc9a1 (solute carrier family 9 member A1): S775 MIRsKEPssPGTDDV (in vivo, human kinase); S776 IRsKEPssPGTDDVF (in vivo, human kinase)
- Stmn2 (stathmin 2): S62 ELILKPPsPISEAPR in Stathmin (in vitro); S73 EAPRTLAsPKKkDLs in Stathmin (in vitro)
- Syn1 (synapsin I): S62 stAAPVAsPAAPsPG (in vivo and in vitro, human kinase); S549 PAARPPAsPsPQRQA (in vitro, human kinase); S67 VAsPAAPsPGSSGGG (in vivo and in vitro, human kinase); S62 stAAPVAsPAAPsPG (in vivo); S549 PAARPPAsPsPQRQA (in vivo); S67 VAsPAAPsPGSSGGG (in vivo)
- Th (tyrosine hydroxylase): S31 KQAEAVtsPRFIGRR in TOH_N (in vitro, mouse kinase); S31 KQAEAVtsPRFIGRR in TOH_N (in vivo and in vitro)
- Tjp1 (tight junction protein 1): S402 PDVDLPVsPSDGVLP (in vitro)
- Trpv2 (transient receptor potential cation channel, subfamily V, member 2): S6 __MTSASsPPAFRLE (in vivo); S47 QREDRNSsPQIKVNL (in vivo); S37 QEPPPMEsPFQREDR (in vivo); S760 LPLQVLQsP______ (in vivo)
- Ubtf (upstream binding transcription factor): T117 DFPKKPLtPYFRFFM in HMG_box (in vivo and in vitro); T201 DIPEKPKtPQQLWYT in HMG_box (in vivo and in vitro)
- Zeb1 (zinc finger E-box binding homeobox 1): T867 DQNDSDCtPPKKKTR (in vivo, human kinase)
